Pathway: gluconeogenesis
Organism: Staphylococcus aureus (strain COL)

Class: Carbohydrate biosynthesis

Member: Fructose-1,6-bisphosphatase class 3, gene fbp (SACOL2527), UniProt Q5HD37, EC 3.1.3.11
  beta-D-fructose 1,6-bisphosphate + H2O = beta-D-fructose 6-phosphate + phosphate [RHEA:11064]
  Cofactors: Mn(2+)
  Evidence for the pathway: by sequence model
Member: Phosphoenolpyruvate carboxykinase (ATP), gene pckA (SACOL1838), UniProt Q5HEY8, EC 4.1.1.49
  oxaloacetate + ATP = phosphoenolpyruvate + ADP + CO2 [RHEA:18617]
  Cofactors: Mn(2+)
  Location: Cytoplasm
  Function: Involved in the gluconeogenesis. Catalyzes the conversion of oxaloacetate (OAA) to phosphoenolpyruvate (PEP) through direct phosphoryl transfer between the nucleoside triphosphate and OAA.
  Evidence for the pathway: by sequence model
Member: Glucose-6-phosphate isomerase, gene pgi (SACOL0966), UniProt Q5HHC2, EC 5.3.1.9
  alpha-D-glucose 6-phosphate = beta-D-fructose 6-phosphate [RHEA:11816]
  Location: Cytoplasm
  Function: Catalyzes the reversible isomerization of glucose-6-phosphate to fructose-6-phosphate.
  Evidence for the pathway: by sequence model
Member: Triosephosphate isomerase, gene tpiA (SACOL0840), UniProt Q5HHP3, EC 5.3.1.1
  D-glyceraldehyde 3-phosphate = dihydroxyacetone phosphate [RHEA:18585]
  Location: Cytoplasm
  Evidence for the pathway: by sequence model
